Platinum
Mus musculus, Comparative Toxicogenomics Database, MeSH D010984

Interactions in context:
- ATP7A protein results in increased uptake of Platinum (PMID 16170571)
- ATP7B protein results in increased uptake of Platinum (PMID 16170571)
